LiuR regulon
Variovorax paradoxus S110, RegPrecise 3

Biological process: Branched-chain amino acid degradation
Regulator family: MerR
Regulator locus tag: Vapar_4735
Regulog: LiuR - Comamonadaceae
Regulator type: Transcription factor
Regulation mode: repressor
Size: 6 genes in 1 operons
Method: comparative genomics reconstruction; positions are relative to the first gene's start codon

Regulated operons:
Operon liuR-cah-aceK-ivdA-Vapar_4731-ivdC
  Site: ATTGACGTTTACGTAAAC at -115 (score 6.6)
  liuR (Vapar_4735): Predicted transcriptional regulator LiuR of leucine degradation pathway, MerR family
  cah (Vapar_4734): Carbonic anhydrase (EC 4.2.1.1)
  aceK (Vapar_4733): Isocitrate dehydrogenase phosphatase (EC 2.7.11.5)/kinase (EC 3.1.3.-)
  ivdA (Vapar_4732): Acetyl-CoA C-acyltransferase (EC 2.3.1.16)
  Vapar_4731: peptidase M20
  ivdC (Vapar_4730): Isovaleryl-CoA dehydrogenase (EC 1.3.99.10); Acyl-CoA dehydrogenase, short-chain specific (EC 1.3.99.2)
